# Chlorotrianisene (INN)
KEGG drug D00269
Also called: TACE (TN)

Properties
  Formula: C23H21ClO3
  Exact mass: 380.1179
  Mol weight: 380.86

Efficacy
  Menstruation disorder agent

Targets
  NR3A (ESR)

Pathways of the targets
  Estrogen signaling pathway (hsa04915)

Interactions
  Drug interaction

Class
  Hormonal agent
  DG01986  Estrogen

Classification
  Anatomical Therapeutic Chemical (ATC) classification > G GENITO URINARY SYSTEM AND SEX HORMONES > G03 SEX HORMONES AND MODULATORS OF THE GENITAL SYSTEM > G03C ESTROGENS > G03CA Natural and semisynthetic estrogens, plain > G03CA06 Chlorotrianisene
  Drug groups > Hormonal agent > DG01986  Estrogen
  Target-based classification of drugs > Nuclear receptors > Estrogen like receptors > Estrogen receptor > NR3A (ESR)

Comment
  Estrogen
  ATC code: G03CA06

Cross-references
  CAS: 569-57-3
  PubChem: 7847335
  ChEBI: 3641
  LigandBox: D00269
  J-GLOBAL: J6.531E
